alpha-Glucosidase inhibitor, antiviral
KEGG drug group DG01962

Class
Antiviral
DG03198  Anti-HCV agent

Members
D03433  Celgosivir hydrochloride (USAN)
